# YWHAZ
Organism: Homo sapiens
Identifier: P63104
Protein name: 14-3-3 protein zeta/delta

Regulation collected from pathway and interaction resources:
- RAF1 (RAF proto-oncogene serine/threonine-protein kinase) activates YWHAZ [BioGRID, DIP, HINT, HPRD, IntAct, LMPID, Lit-BM-17, PhosphoPoint, SPIKE, Wang; PMID 10611249, 9261098, 7935795, 10887173, 12861023, 14688280, 16306228, 19049963, 20052757, 20679480, 22222486, 22922483, 23808890, 25852190, 32707033, 35271311, 36931259, 37045861, 7559537, 7628630, 7939632, 8085158, 8601312, 9153224, 9632690, 12360521, 11697890, 10620507, 15664191, 16041367, 16093354, 17979178, 17145710]
- AKT1 (RAC-alpha serine/threonine-protein kinase) activates YWHAZ [ACSN, HPRD, HPRD-phos, InnateDB, Kinexus, PhosphoPoint, PhosphoSite, SIGNOR, Wang, dbPTM, iPTMnet, phosphoELM; PMID 10722653, 10949026, 11715018, 11756412, 11923280, 15169778, 15808505, 16697215, 17052453, 17680028, 18372248, 18570873, 18636226, 20138985, 20214616, 20398329, 20832730, 9812896, 11956222, 12861023, 15071501, 16376338, 9705322, 12865427, 15883165]
- BRAF (Serine/threonine-protein kinase B-raf) activates YWHAZ [DOMINO, HINT, HPRD, IntAct, LMPID, PhosphoPoint, SPIKE, Wang; PMID 15324660, 15161933, 17353931, 26496610, 31581174, 31988522, 32707033, 32970425, 33961781, 35078985, 35271311, 8668348, 35512704, 8601312, 17145710]
- CSNK1A1 (Casein kinase I isoform alpha) inhibits (majority of sources) or activates YWHAZ [HPRD, HPRD-phos, Kinexus, PhosphoPoint, PhosphoSite, SIGNOR, SPIKE, Wang, iPTMnet, phosphoELM; PMID 18077418, 18452278, 18691976, 19415658, 19651622, 20068231, 9360956, 16045749, 17081983, 14613942, 15119949, 12062430]
- MARK2 (Serine/threonine-protein kinase MARK2) acts on YWHAZ [HINT, HPRD, IntAct, Lit-BM-17, PhosphoPoint, SPIKE; PMID 14676191, 15161933, 15324659, 32707033, 33961781, 35271311, 36931259, 11257119, 16306228, 17145710]
- TP53 (Cellular tumor antigen p53) acts on YWHAZ [ACSN, DOMINO, HINT, HPRD, IntAct, SPIKE; PMID 20066118, 20182602, 20457558, 21340684, 6396087, 16376338, 22653443, 35271311, 9620776, 16713569]
- YWHAE (14-3-3 protein epsilon) activates YWHAZ [DOMINO, HINT, HPRD, IntAct, Lit-BM-17, SPIKE, Wang; PMID 16376338, 26496610, 33961781, 35271311, 36931259, 21988832, 17979178, 19766566, 20618440, 20936779]
- CALM3 (Calmodulin-3) acts on YWHAZ [ACSN, SPIKE; PMID 11796223, 14741051, 15036616, 17593948, 18235236, 19136967, 19608982, 2550447, 15161933]
- EGFR (Epidermal growth factor receptor) acts on YWHAZ [DOMINO, HINT, HPRD, IntAct, Lit-BM-17, PhosphoPoint, SPIKE; PMID 15225635, 15657067, 24658140, 25402006, 15389569, 31980649, 19531499, 23956138, 17145710]
- MAPK8 (Mitogen-activated protein kinase 8) inhibits YWHAZ [ACSN, HPRD, HPRD-phos, Kinexus, PhosphoNetworks, PhosphoSite, SIGNOR, SPIKE, dbPTM, iPTMnet, phosphoELM; PMID 15071501, 15696159, 11956222, 7890696, 18559254, 21081103, 25862939, 18985696, 19788416]
- IGF1R (Insulin-like growth factor 1 receptor) activates YWHAZ [ACSN, HPRD, PhosphoPoint; PMID 10826997, 12175651, 12444011, 12767520, 16931767, 19030972, 21540285, 9581554]
- PAK4 (Serine/threonine-protein kinase PAK 4) acts on YWHAZ [DOMINO, HINT, HPRD, IntAct, PhosphoPoint, SPIKE; PMID 15324660, 15161933, 17353931, 29100370, 32707033, 33961781, 35271311, 17145710]
- XPO1 (Exportin-1) acts on YWHAZ [ACSN, HINT, SPIKE; PMID 10611249, 11313479, 11980723, 12529437, 14664696, 18636226, 15161933, 26496610]
- MAP3K5 (Mitogen-activated protein kinase kinase kinase 5) acts on YWHAZ [BioGRID, HINT, HPRD, IntAct, LMPID, Lit-BM-17, PhosphoPoint, SPIKE; PMID 10411906, 15023544, 16449798, 25852190, 35271311, 11336675, 17145710]
- PRKACA (cAMP-dependent protein kinase catalytic subunit alpha) inhibits (majority of sources) or activates YWHAZ [DOMINO, HINT, HPRD, Kinexus, PhosphoPoint, PhosphoSite, SIGNOR, SPIKE, Wang, iPTMnet, phosphoELM; PMID 16376338, 35271311, 12861023, 11956222, 19451227, 29109150]
- BCR (Breakpoint cluster region protein) acts on YWHAZ [HINT, HPRD, Kinexus, PhosphoPoint, PhosphoSite, SIGNOR, iPTMnet, phosphoELM; PMID 35271311, 36931259, 16045749, 7939633, 9360956]
- MAP3K2 (Mitogen-activated protein kinase kinase kinase 2) acts on YWHAZ [HINT, HPRD, PhosphoPoint; PMID 26496610, 32707033, 33961781, 35271311, 9452471]
- MAP3K3 (Mitogen-activated protein kinase kinase kinase 3) acts on YWHAZ [CancerCellMap, HINT, HPRD, IntAct, NetPath, PhosphoPoint, SPIKE, Wang; PMID 14743216, 33961781, 35271311, 36931259, 17145710]
- YWHAQ (14-3-3 protein theta) activates YWHAZ [HINT, InnateDB, Wang; PMID 26496610, 33961781, 35271311, 36931259, 21827211]
- ABL1 (Tyrosine-protein kinase ABL1) acts on YWHAZ [HINT, HPRD, IntAct, PhosphoPoint, SPIKE; PMID 15696159, 25852190, 35271311, 17145710]
- CDK16 (Cyclin-dependent kinase 16) acts on YWHAZ [HINT, HPRD, IntAct, Lit-BM-17, PhosphoPoint; PMID 12154078, 25852190, 35271311, 9197417]
- KSR1 (Kinase suppressor of Ras 1) activates YWHAZ [HINT, HPRD, Wang; PMID 33961781, 35271311, 9115393, 9858547]
- MAPKAPK2 (MAP kinase-activated protein kinase 2) inhibits (majority of sources) or activates YWHAZ [HPRD, HPRD-phos, Kinexus, PhosphoPoint, PhosphoSite, RLIMS-P, SIGNOR, Wang, iPTMnet, phosphoELM; PMID 12861023, 11956222, 16376338, 9705322]
- SDK1 (Protein sidekick-1) acts on YWHAZ [PhosphoSite; PMID 11956222, 12861023, 16376338, 9705322]
- YWHAB (14-3-3 protein beta/alpha) activates YWHAZ [HINT, Wang; PMID 24255178, 26496610, 33961781, 35271311]
- YWHAG (14-3-3 protein gamma) activates YWHAZ [HINT, Wang; PMID 26496610, 33961781, 35271311, 36931259]
- YWHAH (14-3-3 protein eta) activates YWHAZ [HINT, Wang; PMID 26496610, 33961781, 35271311, 36931259]
- PRKCI (Protein kinase C iota type) acts on YWHAZ [HINT, HPRD, PhosphoPoint, SPIKE; PMID 12893243, 14676191, 17145710]
- SFN (14-3-3 protein sigma) activates YWHAZ [HINT, InnateDB, IntAct, SPIKE, Wang; PMID 15161933, 33961781, 23840115]
- STK25 (Serine/threonine-protein kinase 25) acts on YWHAZ [HPRD, PhosphoPoint, PhosphoSite, REACH, SPIKE, iPTMnet, phosphoELM; PMID 15037601, 21081103, 17145710]
- LIMK1 (LIM domain kinase 1) acts on YWHAZ [HINT, HPRD, Lit-BM-17, PhosphoPoint; PMID 12323073, 12361576]
- MAPK9 (Mitogen-activated protein kinase 9) inhibits YWHAZ [ACSN, NetworKIN, SIGNOR, iPTMnet; PMID 15071501, 17570479]
- MARK4 (MAP/microtubule affinity-regulating kinase 4) acts on YWHAZ [HPRD, PhosphoPoint, SPIKE; PMID 14676191, 17145710]
- MST1R (Macrophage-stimulating protein receptor) acts on YWHAZ [CancerCellMap, HINT, HPRD, NetPath, PhosphoPoint, Wang; PMID 12919677, 14505491]
- PRKCA (Protein kinase C alpha type) activates YWHAZ [HPRD, PhosphoPoint, SPIKE, Wang; PMID 11950841, 16713569]
- PRKCD (Protein kinase C delta type) inhibits YWHAZ [HPRD, HPRD-phos, Kinexus, PhosphoSite, SIGNOR, iPTMnet, phosphoELM; PMID 9705322, 12861023]
- CSNK1E (Casein kinase I isoform epsilon) activates YWHAZ [NetworKIN, Wang; PMID 17570479]
- MAPK10 (Mitogen-activated protein kinase 10) inhibits YWHAZ [ACSN, SIGNOR, iPTMnet; PMID 15071501]
- PIM1 (Serine/threonine-protein kinase pim-1) activates YWHAZ [SIGNOR; PMID 34697370]
- STK38 (Serine/threonine-protein kinase 38) acts on YWHAZ [DOMINO, HPRD, PhosphoPoint, SPIKE; PMID 15324660]
- TLK2 (Serine/threonine-protein kinase tousled-like 2) acts on YWHAZ [HPRD, PhosphoPoint; PMID 10455159]
- Signalling regulators without a cited paper, each activates YWHAZ: CSNK1D, CSNK1G1, CSNK1G2, CSNK1G3, HRAS, KRAS, LYN, MAPK11, MAPK14, NRAS, PPP2CA, PPP2R1A, PPP2R2A, YES1 [Wang]; NEK3 [PhosphoNetworks, Wang]
- Signalling regulators without a cited paper, each acts on YWHAZ: MAP3K1 [PhosphoPoint]; PDK1, PRKX, PRKY [HPRD, PhosphoSite, phosphoELM]
- Signalling regulators without a cited paper, each inhibits YWHAZ: MAPK1, MAPK3, PIN1, PPP2R2B [Wang]
- hsa-miR-375-3p targets the mRNA of YWHAZ [miRDeathDB, ncRDeathDB; PMID 20215506, 22606351]
- hsa-miR-1-3p targets the mRNA of YWHAZ [miRTarBase; PMID 24310399]
- hsa-miR-1225-5p targets the mRNA of YWHAZ [miRTarBase; PMID 33442263]
- hsa-miR-136 targets the mRNA of YWHAZ [miRTarBase; PMID 37192740]
- hsa-miR-193b-3p targets the mRNA of YWHAZ [miRTarBase; PMID 21512034]
- hsa-miR-27a targets the mRNA of YWHAZ [miRTarBase; PMID 23236401]
- hsa-miR-28-5p targets the mRNA of YWHAZ [miRTarBase; PMID 35027933]
- Phosphorylation at Ser58 by AKT1 [HPRD, KEA, PhosphoSite, SIGNOR, dbPTM, phosphoELM; PMID 11956222, 12861023, 16376338, 9705322, 12865427, 15883165]; MAPKAPK2 [HPRD, KEA, PhosphoSite, RLIMS-P, SIGNOR, phosphoELM; PMID 12861023, 11956222, 16376338, 9705322]; SDK1 [KEA; PMID 11956222, 12861023, 16376338, 9705322]; PRKCD [HPRD, KEA, PhosphoSite, SIGNOR, phosphoELM; PMID 9705322, 12861023]; PRKACA [HPRD, KEA, PhosphoSite, SIGNOR, phosphoELM; PMID 12861023, 16376338]; STK25 [HPRD, KEA, PhosphoSite, REACH, phosphoELM; PMID 15037601, 21081103]; PRKX [HPRD, PhosphoSite, phosphoELM]; PRKY [HPRD, PhosphoSite, phosphoELM]; PDK1 [HPRD, PhosphoSite, phosphoELM]
- Phosphorylation at Ser64 by PIM1 [SIGNOR; PMID 34697370]
- Phosphorylation at Ser184 by MAPK8 [HPRD, KEA, PhosphoNetworks, PhosphoSite, SIGNOR, dbPTM, phosphoELM; PMID 15696159, 11956222, 15071501, 7890696]; AKT1 [HPRD, KEA, PhosphoSite, phosphoELM; PMID 11956222, 15071501]; MAPK9 [KEA, SIGNOR; PMID 17570479, 15071501]; MAPK10 [SIGNOR; PMID 15071501]
- Phosphorylation at Thr232 by CSNK1A1 [HPRD, KEA, PhosphoSite, SIGNOR, phosphoELM; PMID 18077418, 18452278, 18691976, 19415658, 19651622, 20068231, 9360956, 16045749, 17081983]; BCR [HPRD, KEA, PhosphoSite, SIGNOR, phosphoELM; PMID 9360956, 16045749]
- Binding partners, no direction known: AANAT [HINT, HPRD, Lit-BM-17; PMID 11336675, 11427721, 8024705, 15644438]; ABLIM1 [HINT, IntAct; PMID 33961781, 35271311, 36931259]; ADAM22 [DOMINO, HINT, HPRD, IntAct, LMPID, Lit-BM-17, SPIKE; PMID 12589811, 16868027]; AFDN [HINT, SPIKE; PMID 15161933, 35271311]; AKAP13 [HINT, HPRD, IntAct, SPIKE; PMID 15161933, 33961781, 35271311, 15229649]; AKT1S1 [HINT, InnateDB, SPIKE; PMID 15161933, 35271311]; APC [HINT, SPIKE; PMID 15161933, 35271311]; APP [HINT, InnateDB, SPIKE; PMID 16049941, 21832049, 17145710]; ARHGAP21 [HINT, IntAct, SPIKE; PMID 15161933, 33961781, 35271311, 36931259]; ARHGEF16 [HINT, IntAct, SPIKE; PMID 15161933, 33961781]; ARHGEF2 [HINT, HPRD, IntAct, SPIKE; PMID 14970201, 15161933, 33961781, 35271311, 36931259]; ATL2 [HINT, SPIKE; PMID 15161933, 35271311]; ATP5F1A [DOMINO, HINT, HPRD, IntAct, SPIKE; PMID 15324660, 15161933]; ATXN1 [DOMINO, HINT, HPRD, InnateDB, IntAct, LMPID, Lit-BM-17, SPIKE; PMID 12757707, 20037628, 35271311, 32814053, 16713569]; BAD [BioGRID, HINT, HPRD, IntAct, Lit-BM-17, SPIKE, Wang; PMID 21076048, 11410287, 11526496, 11697890, 19667065, 33961781, 36931259, 21988832, 23397142, 19427857, 25770209, 20936779]; BAIAP2 [HINT, IntAct; PMID 19933840, 33961781, 35271311, 36931259]; BCAR1 [HINT, HPRD; PMID 10026197, 35271311]; CAD [HINT, SPIKE; PMID 15161933, 35271311]; CBL [HINT, HPRD, IntAct, Lit-BM-17; PMID 35271311, 36931259, 9367879, 11697890, 20618440, 9632690]; CBY1 [HINT, IntAct; PMID 18573912, 19940019, 25909186, 33961781]; CDC25A [HINT, HPRD, IntAct, Lit-BM-17, SPIKE; PMID 11912208, 15161933, 35271311]; CDC25B [DOMINO, HINT, HPRD, IntAct, LMPID, Lit-BM-17, MPPI, SPIKE, Wang; PMID 12764136, 10713667, 12766774, 15629715, 16672277, 26496610, 33961781, 35271311, 17292828, 8601312]; CDC25C [HINT, HPRD, IntAct, SPIKE, Wang; PMID 15161933, 27880917, 29039919, 35271311, 10864927]; CDK17 [HINT, HPRD, IntAct, SPIKE; PMID 15161933, 33961781, 35271311, 36931259]; CDK18 [HINT, IntAct; PMID 15161933, 33961781, 35271311, 36931259]; CEP126 [HPRD, SPIKE; PMID 16169070, 17145710]; CEP170 [HINT, IntAct, SPIKE; PMID 15161933, 36931259]; CFL1 [DOMINO, HINT, HPRD, IntAct, SPIKE; PMID 12361576, 15161933, 12323073, 17145710]; CGN [HINT, IntAct, SPIKE; PMID 15161933, 33961781, 35271311]; CGNL1 [SPIKE; PMID 20936779]
- Binding partners, no direction known: CHAF1A [HINT, Lit-BM-17, SPIKE; PMID 35271311, 20936779, 21209461]; COPS5 [Lit-BM-17, SPIKE; PMID 20936779, 21145461]; CPAP [HINT, HPRD, SPIKE; PMID 35271311, 16516142, 20936779]; CRTC2 [HINT, HPRD; PMID 33961781, 35271311, 36931259, 16306228]; CSF2RB [HPRD, LMPID, NetPath, SPIKE; PMID 10477722, 8278375]; DCP1A [HINT, SPIKE; PMID 15161933, 35271311]; DENND4A [HINT, IntAct, SPIKE; PMID 15161933, 33961781, 35271311, 36931259]; DFFA [DOMINO, HINT, HPRD, SPIKE; PMID 15324660, 17353931, 17145710]; DNMT1 [HINT, SPIKE; PMID 15161933, 35271311]; DYNC1H1 [HINT, SPIKE; PMID 15161933, 35271311]; EDC3 [HINT, IntAct, SPIKE; PMID 15161933, 17353931, 35271311, 17145710]; EEF1A1 [HINT, SPIKE; PMID 15161933, 17361185]; EIF3A [HINT, Lit-BM-17, SPIKE; PMID 15161933, 20936779]; EIF4A3 [DOMINO, SPIKE; PMID 15324660]; EIF4E2 [HINT, SPIKE; PMID 15161933, 35271311]; EIF4G1 [HINT, SPIKE; PMID 15161933, 17361185]; ENO1 [DOMINO, HINT, HPRD, IntAct, Lit-BM-17, SPIKE; PMID 15324660, 15161933, 23414517]; ENTREP1 [HINT, IntAct; PMID 33961781, 34927784]; EPB41L2 [SPIKE; PMID 20936779]; EPB41L3 [DOMINO, HINT, HPRD, IntAct, SPIKE; PMID 15324660, 16368544, 17353931, 33961781, 17145710]; ESYT1 [HINT, SPIKE; PMID 15161933, 35271311]; EXO1 [HINT, Lit-BM-17; PMID 21533173, 22222486, 35271311]; FAM13B [SPIKE; PMID 20936779]; FAM53B [HINT, IntAct; PMID 33961781, 35271311]; FAM53C [HINT, SPIKE; PMID 33961781, 35271311, 36931259, 20936779]; FHOD1 [SPIKE; PMID 20936779]; FOXO1 [HINT, HPRD, InnateDB, IntAct, SPIKE, Wang; PMID 11237865, 33961781, 35271311, 36931259]; FOXO3 [BioGRID, DOMINO, HINT, HPRD, IntAct, LMPID, SPIKE; PMID 10102273, 25271362, 11864996, 33961781, 35271311]; FOXO4 [HPRD, InnateDB, LMPID; PMID 16114898, 14690436]; FSCN1 [HINT, SPIKE; PMID 15161933, 20603015]
- Binding partners, no direction known: GABARAPL2 [HINT, Lit-BM-17; PMID 20562859, 21900206]; GAPVD1 [HINT, SPIKE; PMID 15161933, 35271311]; GCH1 [InnateDB, IntAct, Lit-BM-17; PMID 21988832]; GIGYF2 [HINT, SPIKE; PMID 15161933, 35271311]; GP1BA [BioGRID, HINT, HPRD, Lit-BM-17; PMID 22754302, 10627461, 10887121, 18299448, 19558434, 8631758, 9454760, 9425086]; GP1BB [BioGRID, HINT, HPRD, Lit-BM-17; PMID 8034572, 10627461, 9454760, 9425086]; GPSM3 [HINT, HuRI, IntAct; PMID 33961781, 32296183]; H3C3 [HINT, IntAct, Lit-BM-17; PMID 16246723, 19766566, 25330109, 18418070]; HDAC4 [HINT, HPRD, IntAct, Lit-BM-17, SPIKE; PMID 11504882, 15161933, 15964851, 23752268, 33961781, 35271311, 11486037]; HDAC5 [HINT, IntAct, SPIKE; PMID 15161933, 23752268, 33961781, 35271311]; HDAC7 [HINT, IntAct, SPIKE; PMID 15161933, 20224040, 23752268, 33961781]; HDAC9 [SPIKE; PMID 20936779]; HIVEP2 [HINT, SPIKE; PMID 33961781, 20936779]; HNRNPC [IntAct, SPIKE; PMID 15161933]; HNRNPD [InnateDB, SPIKE; PMID 26318153, 17145710]; HSP90AA1 [HINT, SPIKE; PMID 15161933, 31273033]; HSPA1A [DOMINO, HPRD; PMID 15324660]; HSPA1B [DOMINO, HPRD, SPIKE; PMID 15324660]; HSPB1 [HINT, IntAct, Lit-BM-17, SPIKE; PMID 15161933, 25277244, 20618440]; IL9R [DOMINO, HPRD, IntAct, Lit-BM-17, SPIKE; PMID 10642536]; IQGAP1 [HINT, InnateDB, SPIKE; PMID 15161933, 16161933]; IRAG2 [SPIKE; PMID 20936779]; IRS1 [HPRD, LMPID; PMID 9312143]; IRS2 [HINT, HPRD, IntAct, SPIKE; PMID 15161933, 26496610, 33961781, 36931259, 9312143]; ITPRID2 [Lit-BM-17, SPIKE; PMID 20936779, 21988832]; KCNK3 [HINT, HPRD; PMID 12433946, 16420525]; KIAA0232 [SPIKE; PMID 20936779]; KIAA0930 [HINT, HPRD, IntAct, SPIKE; PMID 17353931, 33961781, 35271311, 15324660, 17145710]; KIF1C [HINT, HPRD, IntAct; PMID 35271311, 36931259, 10559254, 21988832]; KIF23 [HINT, IntAct, Lit-BM-17, SPIKE; PMID 14676191, 15161933, 20451386, 22580824, 33961781, 35271311, 36931259]
- Binding partners, no direction known: KIF5B [DOMINO, HINT, HPRD, IntAct, SPIKE; PMID 15324660, 15161933, 17353931, 33961781, 35271311, 17145710]; KLC1 [HINT, IntAct, SPIKE; PMID 17353931, 33961781, 35271311, 36931259, 17145710]; KLC2 [DOMINO, HINT, HPRD, IntAct, SPIKE; PMID 15324660, 15161933, 33961781, 35271311, 36931259]; KLC3 [HINT, IntAct, SPIKE; PMID 15161933, 33961781, 35271311]; KLC4 [DOMINO, HINT, HPRD, IntAct, SPIKE; PMID 15324660, 17353931, 33961781, 35271311, 36931259, 17145710]; KRT18 [HINT, HPRD, IntAct, SPIKE; PMID 15314064, 19357195, 11917136, 9524113]; LARP1 [DOMINO, HINT, HPRD, IntAct, SPIKE; PMID 15324660, 15161933, 17353931, 35271311, 36931259, 17145710]; LCP2 [HINT, NetPath, SPIKE; PMID 17353368]; LIMA1 [HINT, SPIKE; PMID 15161933, 36931259]; LMO7 [HINT, SPIKE; PMID 15161933, 35271311]; LRPPRC [HINT, SPIKE; PMID 15161933, 36931259]; LRRK2 [HINT, IntAct, Lit-BM-17; PMID 20642453, 23075850, 24351927, 24510904, 24947832]; MADD [HINT, Lit-BM-17, SPIKE; PMID 16959763, 20936779]; MAP2K5 [SPIKE; PMID 20936779]; MAP3K20 [HINT, InnateDB, IntAct, Lit-BM-17; PMID 33961781, 35271311, 36931259, 21988832]; MAP3K4 [SPIKE; PMID 20936779]; MARK1 [HINT, SPIKE; PMID 14676191, 33961781, 35271311, 17145710]; MARK3 [HINT, HPRD, IntAct, Lit-BM-17, SPIKE; PMID 14676191, 15161933, 16306228, 16959763, 25852190, 32707033, 33961781, 35271311, 36931259, 16968750, 20642453, 26496610, 17145710]; MDM4 [HPRD, LMPID, SPIKE; PMID 16511560, 16227609, 16943424]; MEF2C [SPIKE; PMID 20936779]; MLF1 [DOMINO, HPRD, SPIKE; PMID 12176995]; MPHOSPH9 [HINT, SPIKE; PMID 35271311, 20936779]; MPRIP [HINT, IntAct, SPIKE; PMID 15161933, 33961781, 35271311]; MSL2 [SPIKE; PMID 20936779]; MTOR [HINT, InnateDB, IntAct, SPIKE; PMID 15161933, 35271311]; MYCBP2 [HINT, IntAct, SPIKE; PMID 15161933, 26496610, 35271311]; MYH9 [Lit-BM-17, SPIKE; PMID 20618440, 20936779]; NADK [HINT, IntAct, SPIKE; PMID 15161933, 17353931, 33961781, 17145710]; NCKAP1 [HINT, SPIKE; PMID 17353931, 35271311, 17145710]; NEDD4L [HINT, Lit-BM-17, SPIKE; PMID 35271311, 15161933, 20936779]
- Binding partners, no direction known: NOLC1 [HINT, SPIKE; PMID 15161933, 17353931, 17145710]; PABPC4 [HINT, SPIKE; PMID 15161933, 17353931, 17145710]; PACS2 [HINT, IntAct; PMID 19481529, 33961781]; PAK1 [SPIKE; PMID 20936779]; PANK2 [HINT, SPIKE; PMID 15161933, 35271311]; PARD3 [HINT, HPRD, IntAct, SPIKE; PMID 14676191, 15161933, 33961781, 35271311, 36931259, 17145710]; PARD6A [HPRD, SPIKE; PMID 14676191, 17145710]; PARD6B [HPRD, SPIKE; PMID 14676191, 17145710]; PCM1 [HINT, SPIKE; PMID 15161933, 26616734, 36931259]; PFKFB2 [HINT, HPRD, IntAct, SPIKE; PMID 15161933, 33961781, 35271311, 36931259, 12853467]; PIK3C2B [HINT, IntAct, SPIKE; PMID 15161933, 33961781, 35271311]; PKP2 [HINT, IntAct; PMID 12941695, 35271311]; PPFIBP1 [HINT, IntAct, SPIKE; PMID 15161933, 35271311, 36931259]; PPP1R3D [HINT, HuRI, IntAct, SPIKE; PMID 17353931, 32296183, 17145710]; PRKCE [HINT, InnateDB, IntAct, LMPID, Lit-BM-17; PMID 12893243, 19662078, 8601312, 11950841]; PRKD1 [HINT, InnateDB; PMID 12893243, 35271311]; PRLR [DOMINO, HPRD, LMPID, SPIKE; PMID 12819209]; PRMT5 [DOMINO, HINT, IntAct, Lit-BM-17, SPIKE; PMID 15324660, 23455924]; PTPN13 [HINT, HPRD; PMID 35271311, 36931259, 7536343]; PTPN3 [HINT, IntAct, SPIKE; PMID 15161933, 27880917, 28330616, 33961781, 35271311]; RAI14 [HINT, IntAct, SPIKE; PMID 15161933, 17353931, 33961781, 35271311, 17145710]; RALGPS2 [DOMINO, HINT, HPRD, IntAct, SPIKE; PMID 15324660, 17353931, 33961781, 35271311, 36931259, 17145710]; RAP1GAP2 [SPIKE; PMID 20936779]; RAPGEF2 [HINT, SPIKE; PMID 15161933, 35271311]; RASAL3 [SPIKE; PMID 20936779]; REM1 [HPRD, Lit-BM-17; PMID 10441394]; RGS3 [HPRD, Lit-BM-17; PMID 11985497, 16160139, 20347994]; RICTOR [HINT, IntAct; PMID 19720745, 33961781, 35271311]; RIN1 [DOMINO, HINT, HPRD, SPIKE; PMID 9144171, 33961781]; RIPOR2 [Lit-BM-17, SPIKE; PMID 20936779, 24687993]
- Binding partners, no direction known: RMDN3 [HINT, SPIKE; PMID 35271311, 20936779]; RND3 [HINT, IntAct, LMPID, Lit-BM-17; PMID 23622247]; RPTOR [HINT, InnateDB; PMID 18439900, 35271311]; SAMD4B [HINT, IntAct, SPIKE; PMID 15161933, 15324660, 17353931, 35271311, 17145710]; SH3BP4 [HINT, IntAct, SPIKE; PMID 15161933, 35271311]; SH3BP5L [HINT, IntAct, SPIKE; PMID 15161933, 33961781]; SIK1 [HINT, HPRD, IntAct, SPIKE, Wang; PMID 16306228, 32707033, 17145710]; SIK3 [HINT, HPRD, IntAct, Wang; PMID 16306228, 35271311, 36931259]; SIMC1 [SPIKE; PMID 20936779]; SIPA1L3 [HINT, IntAct, SPIKE; PMID 15161933, 33961781, 35271311]; SORBS2 [HINT, IntAct, Lit-BM-17, SPIKE; PMID 15161933, 36931259, 21988832]; SRGAP1 [HINT, IntAct, SPIKE; PMID 15161933, 33961781, 35271311]; SRGAP2 [HINT, IntAct, SPIKE; PMID 15161933, 33961781, 35271311, 36931259]; STK11 [HINT, IntAct; PMID 22575644, 28368277]; SYNPO [SPIKE; PMID 20936779]; SYNPO2 [SPIKE; PMID 20936779]; TBC1D4 [HINT, InnateDB, IntAct, SPIKE; PMID 15161933, 33961781, 35271311]; TBXA2R [HPRD, Lit-BM-17; PMID 16413928]; TH [HINT, HPRD, Lit-BM-17; PMID 18181650, 19801645, 34031189, 11359875]; TJP2 [DOMINO, HINT, HPRD, IntAct, SPIKE; PMID 15324660, 17353931, 35271311]; TNFAIP3 [HINT, HPRD, Lit-BM-17, SPIKE; PMID 8702721, 9299557, 20936779, 21988832]; TNS1 [SPIKE; PMID 20936779]; TP53BP2 [HINT, IntAct, SPIKE; PMID 15161933, 26496610, 36931259]; TPD52L1 [DOMINO, HPRD, Lit-BM-17, SPIKE; PMID 12963375]; TRA2B [DOMINO, HINT, HPRD, SPIKE; PMID 15324660, 17353931, 17145710]; TRIM21 [DOMINO, HINT, HPRD, SPIKE; PMID 15324660, 29673441]; TSC1 [HINT, HPRD, InnateDB, SPIKE; PMID 12176984, 35271311, 16713569]; TSC2 [BioGRID, DOMINO, HINT, HPRD, InnateDB, IntAct, Lit-BM-17, SPIKE; PMID 22001647, 12438239, 12176984, 12468542, 15161933, 16636147, 35271311, 12364343, 20618440]; TUBA1A [DOMINO, HINT, SPIKE; PMID 15324660, 27291054]; TUBB [DOMINO, HPRD, InnateDB, SPIKE; PMID 15324660]
- Binding partners, no direction known: UBB [DOMINO, InnateDB; PMID 15324660, 24816145]; UBC [DOMINO, HPRD, SPIKE; PMID 15324660]; USP8 [DOMINO, HINT, IntAct, SPIKE; PMID 15324660, 15161933, 17353931, 29473952, 33961781, 35271311, 17145710]; VCP [HINT, IntAct, Lit-BM-17, SPIKE; PMID 15161933, 21988832, 23383273]; VIM [HINT, HPRD, IntAct, SPIKE; PMID 10887173, 15161933, 36931259, 16713569]; VIRMA [HINT, SPIKE; PMID 15161933, 35271311]; WDR77 [DOMINO, SPIKE; PMID 15324660]; WEE1 [HINT, HPRD, IntAct, Lit-BM-17, SPIKE; PMID 15161933, 35271311, 36931259]; WNK1 [HINT, IntAct, SPIKE; PMID 35271311, 20936779]; WNK2 [HINT, SPIKE; PMID 35271311, 20936779]; WTAP [HINT, SPIKE; PMID 15161933, 35271311]; WWC2 [HINT, SPIKE; PMID 15161933, 35271311]; WWTR1 [HINT, Lit-BM-17, SPIKE; PMID 11118213, 20936779]; XRCC6 [HPRD, SPIKE; PMID 16169070]; YAP1 [BioGRID, HINT, IntAct, Lit-BM-17, SPIKE; PMID 29069755, 15161933, 24255178, 25670079, 26578655, 33961781]; YWHAZ [BioGRID, DOMINO, HINT, HPRD, Lit-BM-17, NetPath; PMID 20384366, 37122473, 16376338, 10488331, 10887173, 11336675, 12861023, 16246723, 17235285, 19647741, 19662078, 20679480, 21908710, 22450747, 22922483, 23622247, 23808890, 24504455, 25909186, 26644359, 26888287, 27596722, 28368277, 29028171, 29039919, 29408703, 29473952, 29649512, 29924885, 31581174, 31988522, 32180932, 32970425, 33556406, 33744286, 35078985, 35781025, 36484727, 9454760, 20618440, 20936779, 10477722]; ZNF839 [SPIKE; PMID 20936779]

Intercellular roles and location: ecm, extracellular, intracellular
SIGNOR pathways: SAPK/JNK Signaling
NetPath pathways: Alpha6 Beta4 Integrin; Epidermal growth factor receptor (EGFR); Interleukin-3 (IL-3); Interleukin-5 (IL-5); Prolactin; T Cell Receptor (TCR); Tumor necrosis factor (TNF) alpha
SignaLink pathways: WNT